Protein: CKAP4 (cytoskeleton associated protein 4)
Species: Homo sapiens
Database: PhosphoSitePlus regulatory sites
Protein type: Endoplasmic reticulum; Membrane protein, integral
UniProt: Q07065

Modified sites with a known effect (3):
- S3 phosphorylation: _____MPsAKQRGSK | function: molecular association, regulation; intracellular localization; palmitoylation | process: neural plasticity; cell growth, inhibited; cytoskeletal reorganization; transcription, altered; signaling pathway regulation | other binding: DNA (induced) | PMID 15703217; 22265418; 22536245
- S17 phosphorylation: KGGHGAAsPSEKGAH | function: molecular association, regulation; intracellular localization; palmitoylation | process: neural plasticity; cell growth, inhibited; cytoskeletal reorganization; transcription, altered; signaling pathway regulation | other binding: DNA (induced) | PMID 15703217; 22265418; 22536245
- S19 phosphorylation: GHGAASPsEKGAHPS | function: molecular association, regulation; intracellular localization; palmitoylation | process: neural plasticity; cell growth, inhibited; cytoskeletal reorganization; transcription, altered; signaling pathway regulation | other binding: DNA (induced) | PMID 15703217; 22265418; 22536245
